Chmp2a (MGI:MGI:1916203)
Organism: Mus musculus
Type: Gene Ontology causal activity model

Annotated activities:
- Chmp2a has protein binding; input Vps4b [physical interaction: PMID 15173323]
Other statements:
- Chmp2a (located in cytosol) [direct assay: PMID 15173323]